# kinetochore protein Spc25, animal type
KEGG ortholog K11550
Symbol: SPBC25, SPC25

Functional classification
- KEGG Orthology (KO) > Brite Hierarchies > Protein families: genetic information processing > Chromosome and associated proteins
- Chromosome and associated proteins > Eukaryotic type > Centromeric chromatin formation proteins > Kinetochore proteins > KMN network proteins > NDC80 complex

Genes in model organisms
- Homo sapiens (human): SPC25
- Mus musculus (house mouse): Spc25
- Arabidopsis thaliana (thale cress): AT3G48210
- Rattus norvegicus (rat): Spc25
- Danio rerio (zebrafish): spc25
- Oryza sativa japonica (Japanese rice): 4326399, 4337591

References
- McCleland ML et al. The vertebrate Ndc80 complex contains Spc24 and Spc25 homologs, which are required to establish and maintain kinetochore-microtubule attachment. Curr Biol 14:131-7 (2004) PMID:14738735
